Pathway figure: Strategy to find direct targets of Ey
Paper: Genome-wide identification of direct targetsof the Drosophila retinal determinationprotein Eyeless. Edwin J. Ostrin, et al. Genome Res. 2006 Apr;16(4):466-476. PMC1457028, F1
Automatic matches of the figure's words to Drosophila melanogaster gene names (unchecked): toy, Optix, eyg, ato, hh, eya, so, sens, dpp, wg, dac, ey

Caption: Strategy to find direct targets of Ey. (A) The Drosophila retinal determination network. Retinal cell fate is established by an interregulatory network of conserved nuclear factors. toy induces ey, which induces so and eya, which induce dac. This pathway receives input from secreted signals from the hh and dpp pathways, which promote retinal determination, and the wg pathway that inhibits it. Several other genes are necessary and/or sufficient for eye development, including Optix and eyegone (eyg). These factors establish competency for the next stage of development, photoreceptor differentiation, whose first step, R8 recruitment, requires genes such as ato and sens. (B) Genes that upregulated by ey were identified by conducting microarray analysis of wild-type versus dpp-GAL4/UAS-ey discs. Quantitative real-time RT-PCR and hand curation through comparison to online databases were used to evaluate the results. We searched for possible Ey binding sites in this list of 188 genes, identifying 20 putative direct targets. Expression pattern and response to ey was examined by in situ hybridization and RT-PCR. In vitro Ey binding was tested by EMSAs. Reporter analysis of fragments containing identified Ey binding sites was used to test their function in vivo.
